RNF13 (ring finger protein 13)
Homo sapiens, UbiBrowser, known E3 ligase substrates

E3 family: RING

Substrates (2):
- RNF13 (ring finger protein 13): PMID 22199232
- SNAPIN (SNAP associated protein): PMID 22890573
